DYSF
Organism: Homo sapiens
Protein name: Dysferlin

Ligands in cell-cell communication lists:
1. ANXA1 (Annexin A1): listed by Baccin 2019 (via LIANA), CellTalkDB, Cellinker (via LIANA), EMBRACE (via LIANA), LIANA consensus, LRdb, NicheNet v2, OmniPath ligrecextra, Ramilowski 2015, connectomeDB2020, iTALK; plasma membrane; secreted ligand; literature supported; PMID 26198319, 32196115, 14506282
2. QDPR (Dihydropteridine reductase): listed by CellTalkDB, EMBRACE (via LIANA), LIANA consensus, LRdb, OmniPath ligrecextra, Ramilowski 2015, iTALK; putative; PMID 32196115
3. ANXA2 (Annexin A2): listed by Cellinker (via LIANA), NicheNet v2